MNXR204488: reaction in the MetaNetX namespace

Reaction: cerivastatin + O2 + NADPH = cerivastatin-M23 + NADP(+) + H2O
Not balanced or not checked.
Compounds:
- cerivastatin (MNXM1368396; chebi:3558), C26H34FNO5, charge 0, SMILES COCC1=C(C(C)C)N=C(C(C)C)C(/C=C/[C@@H](O)C[C@@H](O)CC(=O)O)=C1C1=CC=C(F)C=C1
- O2 (MNXM735438; chebi:15379), O2, charge 0, SMILES O=O
- NADPH (MNXM738702; chebi:57783), C21H26N7O17P3, charge -4, SMILES NC(=O)C1=CN([C@@H]2O[C@H](COP(=O)([O-])OP(=O)([O-])OC[C@H]3O[C@@H](N4C=NC5=C4N=CN=C5N)[C@H](OP(=O)([O-])[O-])[C@@H]3O)[C@@H](O)[C@H]2O)C=CC1
- cerivastatin-M23 (MNXM1582204; vmhM:crvsm23), C25H31FNNaO6, charge 0, SMILES COCC1=C(C(C)CO)N=C(C(C)C)C(C=CC(O)CC(O)C(=O)[O-])=C1C1=CC=C(F)C=C1.[Na+]
- NADP(+) (MNXM5; chebi:58349), C21H25N7O17P3, charge -3, SMILES NC(=O)C1=CC=C[N+]([C@@H]2O[C@H](COP(=O)([O-])OP(=O)([O-])OC[C@H]3O[C@@H](N4C=NC5=C4N=CN=C5N)[C@H](OP(=O)([O-])[O-])[C@@H]3O)[C@@H](O)[C@H]2O)=C1
- H2O (WATER; mnx:WATER), H2O, charge 0, SMILES [H]O[H]

The same reaction in each source database:
- VMH CRVSM23hc: O2 + h + Nicotinamide adenine dinucleotide phosphate - reduced + cerivastatin => Water + Nicotinamide adenine dinucleotide phosphate + cerivastatin-M23
